A biochemical reaction

## Equation
S-Adenosyl-L-methionine + m7G(5')pppRm-mRNA <=> S-Adenosyl-L-homocysteine + 5'-(N7-Methyl 5'-triphosphoguanosine)-(2'-O-methyl-purine-ribonucleotide)-(2'-O-methyl-ribonucleotide)-[mRNA]

## Compounds
- S-Adenosyl-L-methionine (C00019, C15H22N6O5S)
- S-Adenosyl-L-homocysteine (C00021, C14H20N6O5S)
- m7G(5')pppRm-mRNA (C04802, C22H36N5O23P4R(R1)(C5H8O6PR)n)
- 5'-(N7-Methyl 5'-triphosphoguanosine)-(2'-O-methyl-purine-ribonucleotide)-(2'-O-methyl-ribonucleotide)-[mRNA] (C20862, C28H46N5O29P5R2(R1)(C5H8O6PR)n)

## Substrate-product pairs
- S-Adenosyl-L-methionine / S-Adenosyl-L-homocysteine (RC00003)
- m7G(5')pppRm-mRNA / 5'-(N7-Methyl 5'-triphosphoguanosine)-(2'-O-methyl-purine-ribonucleotide)-(2'-O-methyl-ribonucleotide)-[mRNA] (RC00466)

Name of this reaction: S-adenosyl-L-methionine:5'-(N7-methyl 5'-triphosphoguanosine)-(2'-O-methyl-purine-ribonucleotide)-ribonucleotide-[mRNA] 2'-O-methyltransferase
KEGG reaction R10812

## Enzymes
- methyltransferase cap2 (EC 2.1.1.296)

## Orthologs
- cap2 methyltransferase (CMTR2, FTSJD1, K14590): human CMTR2
- cap2 methyltransferase (MTR2, MT48, K18776)

## Cross-references
- RHEA: 53047
